Reaction: H2O + 2,4,5-Trichloro-2,5-cyclohexadiene-1-ol <-> HCl + 2,5-Dichloro-2,5-cyclohexadiene-1,4-diol (SABIO-RK)